Regulated entity: Fibrinolysis
Type: phenotype
Organism: Homo sapiens
Identifier: SIGNOR-PH6

Curated causal relations that act on it:
1. PLG (Plasminogen) up-regulates Fibrinolysis (phenotype) (indirect).
  Evidence (PMID 1447176; Homo sapiens): The conversion of plasminogen to plasmin can occur by several different mechanisms, but it appears that the most important in uiuo activator is tPA (2). tPA, M, = 70,000, is present in plasma as a single-chain serine protease, but proteolytic cleavage of the Agr275-Ile276 bond in tPA by plasmin yields a disulfide-linked two-chain enzyme
2. SERPINE1 (Plasminogen activator inhibitor 1) down-regulates Fibrinolysis (phenotype) (indirect).
  Evidence (PMID 19387897; Homo sapiens): Plasma PAI-1 levels robustly fluctuate in a circadian manner and consequently contribute to hypofibrinolysis during the early morning. The circadian expression of PAI-1 gene is thought to be directly regulated by the circadian clock proteins such as CLOCK and BMAL1/BMAL2 which drive the endogenous biological clock. Plasma PAI-1 levels are increased in the beginning of the active phase in both diurnal humans and in nocturnal rodents, suggesting that the rhythmic PAI-1 expression is commonly indispensable for organisms.
  Evidence (PMID 10368279; Homo sapiens): Pai-1 is the physiological inhibitor of the fibrinolytic pathway